A drug

Properties:
* Formula: C8595H13243N2285O2705S56
* Exact mass: 193540.3310
* Mol weight: 193659.54
* Type: Peptide Multispecific antibody
* Sequence: (A chain) DIQMTQSPSS LSASVGDRVT ITCKASESVD HFGWSLVHWY QQKPGKAPKL LIYRASNLES GVPSRFSGSG SGTDFTLTIS SLQPEDFATY YCQQSNEDPW TFGGGTKVEI KRTVAAPSVF IFPPSDEQLK SGTASVVCLL NNFYPREAKV QWKVDNALQS GNSQESVTEQ DSKDSTYSLS STLTLSKADY EKHKVYACEV THQGLSSPVT KSFNRGECGG GGSEVTLRES GPALVKPTQT LTLTCTFSGF SLSNFGEGLS WIRQPPGKGL EWLAHIYWDD DKRYNPSLKS RLTISKDTSR NQVVLTMTNM DPVDTATYYC ARRETVFYWY FDVWGQGTTV TVSSASTKGP SVFPLAPSSK STSGGTAALG CLVKDYFPEP VTVSWNSGAL TSGVHTFPAV LQSSGLYSLS SVVTVPSSSL GTQTYICNVN HKPSNTKVDK KVEPKSCEKT HTCPPCPAPE AAGAPSVFLF PPKPKDTLMI SRTPEVTCVV VDVSHEDPEV KFNWYVDGVE VHNAKTKPRE EQYNSTYRVV SVLTVLHQDW LNGKEYKCKV SNKALPAPIE KTISKAKGQP REPQVYTLPP SREEMTKNQV SLTCEVKGFY PSDIAVEWES NGQPENNYKT TPPVLDSDGS FFLYSKLTVD KSRWQQGNVF SCSVLHEALH SHYTQKSLSL SPGK (B chain) EVQLVESGGG LVQPGGSLRL SCAASGFTFS SYWMYWVRQA PGKGLEWVAA ITPNAGEDYY PESVKGRFTI SRDNAKNSLY LQMNSLRAED TAVYYCARGQ YYYTKYSLGY WGQGTLVTVS SASTKGPSVF PLAPSSKSTS GGTAALGCLV KDYFPEPVTV SWNSGALTSG VHTFPAVLQS SGLYSLSSVV TVPSSSLGTQ TYICNVNHKP SNTKVDKKVE PKSCRKTHTC PPCPAPEAAG APSVFLFPPK PKDTLMISRT PEVTCVVVDV SHEDPEVKFN WYVDGVEVHN AKTKPREEQY NSTYRVVSVL TVLHQDWLNG KEYKCKVSNK ALPAPIEKTI SKAKGQPREP QVYTLPPSRE EMTKNQVSLT CLVKGFYPSD IAVEWESNGQ PENNYKTTPP VLDSDGSFFL YSRLTVDKSR WQQGNVFSCS VLHEALHSHY TQKSLSLSPG K (C chain) EVQLVESGGG LVQPGGSLRL SCAASGFTFS SYAMSWVRQA PGKGLEWVAS ISSGDTTYYP DSVKGRFTIS RDNAKNSLYL QMNSLRAEDT AVYYCARNEG YYFGLTLWGQ GTLVTVSSAS TKGPSVFPLA PSSKSTSGGT AALGCLVKDY FPEPVTVSWN SGALTSGVHT FPAVLQSSGL YSLSSVVTVP SSSLGTQTYI CNVNHKPSNT KVDKKVEPKS C (D chain) DIQMTQSPSS LSASVGDRVT ITCRASQSVD EEGDSYMNWY QQKPGKAPKL LIYAASNLES GVPSRFSGSG SGTDFTLTIS SLQPEDFATY YCQQSNKDPP TFGGGTKVEI KRTVAAPSVF IFPPSDEQLK SGTASVVCLL NNFYPREAKV QWKVDNALQS GNSQESVTEQ DSKDSTYSLS STLTLSKADY EKHKVYACEV THQGLSSPVT KSFNRGEC (E chain) DIQMTQSPSS LSASVGDRVT ITCRASQPIH NHLDWYQQKP GKAPKLLIYF GKNLQEGVPS RFSGSGSGTD FTLTISSLQP EDFATYYCFQ YKKGWSFGGG TKVEIKRTVA APSVFIFPPS DEQLKSGTAS VVCLLNNFYP REAKVQWKVD NALQSGNSQE SVTEQDSKDS TYSLSSTLTL SKADYEKHKV YACEVTHQGL SSPVTKSFNR GEC (Disulfide bridge: A23-A92, A138-A198, A218-C221, A245-A320, A371-A427, A447-D218, A453-B230, A456-B233, A488-A548, A594-A652, B22-B96, B148-B204, B224-E213, B265-B325, B371-B429, C22-C95, C145-C201, D23-D92, D138-D198, E23-E88, E133-E193)

Efficacy:
* Anti-inflammatory

Targets:
* IL13
* IL4
* IL33

Pathways of the targets:
* Cytokine-cytokine receptor interaction (hsa04060)
* JAK-STAT signaling pathway (hsa04630)
* IL-17 signaling pathway (hsa04657)
* Th1 and Th2 cell differentiation (hsa04658)

Class:
* Immunological agent
* DG02019  Interleukin inhibitor

This drug is Ompekimig (USAN).
KEGG drug D12985

Classification:
* Drug groups > Immunological agent > DG02019  Interleukin inhibitor
* Target-based classification of drugs > Signaling molecules and receptors > Cytokines > Interleukins > IL4
* Target-based classification of drugs > Signaling molecules and receptors > Cytokines > Interleukins > IL13
* Target-based classification of drugs > Signaling molecules and receptors > Cytokines > Interleukins > IL33

Comment:
* Treatment of atopic dermatitis and other inflammatory medicated conditions

Cross-references:
* CAS: 2981477-39-6
* PubChem: 504099501
